A drug

## Properties
- Type: Peptide Monoclonal antibody
- Sequence: (Heavy chain) QVQLVESGGG VVQPGRSLRL SCAASGFTFS SFGMHWVRQA PGKGLEWVAV ISFDGSIKYS VDSVKGRFTI SRDNSKNTLF LQMNSLRAED TAVYYCARDR LNYYDSSGYY HYKYYGMAVW GQGTTVTVSS ASTKGPSVFP LAPCSRSTSE STAALGCLVK DYFPEPVTVS WNSGALTSGV HTFPAVLQSS GLYSLSSVVT VPSSNFGTQT YTCNVDHKPS NTKVDKTVER KCCVECPPCP APPVAGPSVF LFPPKPKDTL MISRTPEVTC VVVDVSHEDP EVQFNWYVDG VEVHNAKTKP REEQFNSTFR VVSVLTVVHQ DWLNGKEYKC KVSNKGLPAP IEKTISKTKG QPREPQVYTL PPSREEMTKN QVSLTCLVKG FYPSDIAVEW ESNGQPENNY KTTPPMLDSD GSFFLYSKLT VDKSRWQQGN VFSCSVMHEA LHNHYTQKSL SLSPGK (Light chain) QSVLTQPPSV SAAPGQKVTI SCSGSSSNIG NNYVSWYQQL PGTAPKLLIY DNNKRPSGIP DRFSGSKSGT STTLGITGLQ TGDEADYYCG TWDSRLSAVV FGGGTKLTVL GQPKANPTVT LFPPSSEELQ ANKATLVCLI SDFYPGAVTV AWKADGSPVK AGVETTKPSK QSNNKYAASS YLSLTPEQWK SHRSYSCQVT HEGSTVEKTV APTECS (Disulfide bridge: H22-H96, H144-L215, H157-H213, H232-H'232, H233-H'233, H236-H'236, H239-H'239, H270-H330, H376-H434, H'22-H'96, H'144-L'215, H'157-H'213, H'270-H'330, H'376-H'434, L22-L89, L138-L197, L'22-L'89, L'138-L'197)

## Efficacy
- Antimigraine, Anti-calcitonin receptor-like receptor antibody

## Targets
- CALCRL

## Pathways of the targets
- Neuroactive ligand-receptor interaction (hsa04080)
- Vascular smooth muscle contraction (hsa04270)

Name of this drug: Erenumab (USAN/INN)
KEGG drug D10928
Also called: Erenumab (genetical recombination) (JAN); Erenumab-aooe; Aimovig (TN)

## Classification
- Anatomical Therapeutic Chemical (ATC) classification > N NERVOUS SYSTEM > N02 ANALGESICS > N02C ANTIMIGRAINE PREPARATIONS > N02CD Calcitonin gene-related peptide (CGRP) antagonists > N02CD01 Erenumab
- USP drug classification > Antimigraine Agents > Calcitonin Gene-Related Peptide (CGRP) Receptor Antagonist > Erenumab
- Therapeutic category of drugs in Japan > 1  Agents affecting nervous system and sensory organs > 11  Agents affecting central nervous system > 119  Miscellaneous > 1190  Miscellaneous
- Target-based classification of drugs > G Protein-coupled receptors > Secretin receptor family > Calcitonin > CALCRL
- New drug approvals in the USA [br08319.html] > New molecular entities and new therapeutic biological products
- New drug approvals in Europe [br08329.html] > European public assessment reports (EPAR) authorised medicine
- New drug approvals in Japan [br08318.html] > Drugs with new active ingredients
- New drug approvals in the USA, Europe and Japan [br08328.html] > Approval dates by FDA, EMA and PMDA

## Comment
- Prevention of migraine
- Therapeutic category: 1190
- ATC code: N02CD01
- Product: D10928<JP/US>

## Cross-references
- CAS: 1582205-90-0
- PubChem: 342581785
